Organism: Arabidopsis thaliana
Source: AraCyc PMN 17

Reactions in order:
1. H+ + H2O + 2'-deoxycytidine => 2'-deoxyuridine + ammonium (EC 3.5.4.5)
   enzyme: cytidine deaminase, encoded by AT4G29610, AT4G29620, AT2G19570, AT4G29570, AT4G29600, AT4G29640, AT4G29580, AT4G29630, AT4G29650
2. 2'-deoxyuridine + ATP => H+ + dUMP + ADP (EC 2.7.1.145, 2.7.1.21)
   enzyme: 2'-deoxyuridine kinase, encoded by AT5G23070; evidence: PMID 22897443. Note: The Arabidopsis thaliana genome contains two genes predicted to encode an enzyme similar to the mammalian cytosolic thymidine kinase", TK1a and TK1b. The amino acid identity between the two proteins is 62%, and the N-terminal of the TK1b protein is extended and contains a putative organelle localization signal. T-DNA insertion lines of TK1a and TK1b mutant genes had normal growth, but double mutants died at an early stage, indicating that the genes encode proteins that catalyze redundant reactions [PMID 22897443]. The two genes were subcloned as glutathione S–transferase-fusions, over-expressed in Escherichia coli and purified. The two enzymes have the same substrate specificity, and phosphorylated 2'-deoxyuridine, thymidine and the antiviral drug 3'-azido-3'-deoxythymidine [PMID 22897443].
   enzyme: 2'-deoxyuridine kinase, encoded by AT1G72040; evidence: PMID 18776467, 22897443. Note: The Arabidopsis thaliana genome contains a gene (DNK) predicted to encode an enzyme similar to the mammalian deoxycytidine kinase (DCK) and the mitochondrial thymidine kinase (TK2). Sequence analysis suggests that this plant enzyme could be a "living fossil" resembling the progenitor of several related mammalian enzymes. The gene was cloned and overexpressed in Escherichia coli, and the recombinant protein was purified. While the enzyme could not phosphorylate thymidine, it could phosphorylate 2'-deoxyadenosine, 2'-deoxyguanosine, 2'-deoxycytidine, and 2'-deoxyuridine. The enzyme has a substrate range almost as broad as the insect deoxynucleoside kinase (EC 2.7.1.145) [PMID 18776467]. In a subsequent study the recombinant enzyme was characterized for its kinetic parameters. It was shown that the Km for 2'-deoxyuridine was much higher (561 μM) than for the other three substrates (Kms in the range 14-26 μM) [PMID 22897443].
   enzyme: 2'-deoxyuridinee kinase, encoded by AT3G07800; evidence: PMID 22897443. Note: The Arabidopsis thaliana genome contains two genes predicted to encode an enzyme similar to the mammalian cytosolic thymidine kinase", TK1a and TK1b. The amino acid identity between the two proteins is 62%, and the N-terminal of the TK1b protein is extended and contains a putative organelle localization signal. T-DNA insertion lines of TK1a and TK1b mutant genes had normal growth, but double mutants died at an early stage, indicating that the genes encode proteins that catalyze redundant reactions [PMID 22897443]. The two genes were subcloned as glutathione S–transferase-fusions, over-expressed in Escherichia coli and purified. The two enzymes have the same substrate specificity, and phosphorylated 2'-deoxyuridine, thymidine and the antiviral drug 3'-azido-3'-deoxythymidine [PMID 22897443].
3. a 5,10-methylenetetrahydrofolate + dUMP => dTMP + a 7,8-dihydrofolate (EC 2.1.1.45)
   enzyme: thymidylate synthase, encoded by AT4G34570, AT2G21550, AT2G16370
4. thymidine + ATP => H+ + dTMP + ADP (EC 2.7.1.145, 2.7.1.21)
   enzyme: deoxynucleoside kinase, encoded by AT3G26320, AT5G25180, AT3G26300, AT3G26330, AT3G53305, AT3G26290, AT2G02580, AT2G24180, AT3G26310, AT5G25140, AT5G57260
   enzyme: thymidine kinase, encoded by AT5G23070; evidence: PMID 22897443. Note: The Arabidopsis thaliana genome contains two genes predicted to encode an enzyme similar to the mammalian cytosolic thymidine kinase", TK1a and TK1b. The amino acid identity between the two proteins is 62%, and the N-terminal of the TK1b protein is extended and contains a putative organelle localization signal. T-DNA insertion lines of TK1a and TK1b mutant genes had normal growth, but double mutants died at an early stage, indicating that the genes encode proteins that catalyze redundant reactions [PMID 22897443]. The two genes were subcloned as glutathione S–transferase-fusions, over-expressed in Escherichia coli and purified. The two enzymes have the same substrate specificity, and phosphorylated 2'-deoxyuridine, thymidine and the antiviral drug 3'-azido-3'-deoxythymidine [PMID 22897443].
   enzyme: Cytochrome P450 71B12, encoded by AT5G25130
   enzyme: Cytochrome P450 71B11, encoded by AT5G25120
   enzyme: phosphotransferase, alcohol group as acceptor, encoded by AT1G72040; evidence: PMID 18776467, 22897443. Note: The Arabidopsis thaliana genome contains a gene (DNK) predicted to encode an enzyme similar to the mammalian deoxycytidine kinase (DCK) and the mitochondrial thymidine kinase (TK2). Sequence analysis suggests that this plant enzyme could be a "living fossil" resembling the progenitor of several related mammalian enzymes. The gene was cloned and overexpressed in Escherichia coli, and the recombinant protein was purified. While the enzyme could not phosphorylate thymidine, it could phosphorylate 2'-deoxyadenosine, 2'-deoxyguanosine, 2'-deoxycytidine, and 2'-deoxyuridine. The enzyme has a substrate range almost as broad as the insect deoxynucleoside kinase (EC 2.7.1.145) [PMID 18776467]. In a subsequent study the recombinant enzyme was characterized for its kinetic parameters. It was shown that the Km for 2'-deoxyuridine was much higher (561 μM) than for the other three substrates (Kms in the range 14-26 μM) [PMID 22897443].
   enzyme: Thymidine kinase a, encoded by AT3G07800; evidence: PMID 22897443. Note: The Arabidopsis thaliana genome contains two genes predicted to encode an enzyme similar to the mammalian cytosolic thymidine kinase", TK1a and TK1b. The amino acid identity between the two proteins is 62%, and the N-terminal of the TK1b protein is extended and contains a putative organelle localization signal. T-DNA insertion lines of TK1a and TK1b mutant genes had normal growth, but double mutants died at an early stage, indicating that the genes encode proteins that catalyze redundant reactions [PMID 22897443]. The two genes were subcloned as glutathione S–transferase-fusions, over-expressed in Escherichia coli and purified. The two enzymes have the same substrate specificity, and phosphorylated 2'-deoxyuridine, thymidine and the antiviral drug 3'-azido-3'-deoxythymidine [PMID 22897443].
5. 2'-deoxycytidine + a nucleoside triphosphate => dCMP + a nucleoside diphosphate + H+ (EC 2.7.1.74)
   enzyme: 2'-deoxycytidine kinase, encoded by AT1G72040; evidence: PMID 18776467, 22897443. Note: The Arabidopsis thaliana genome contains a gene (DNK) predicted to encode an enzyme similar to the mammalian deoxycytidine kinase (DCK) and the mitochondrial thymidine kinase (TK2). Sequence analysis suggests that this plant enzyme could be a "living fossil" resembling the progenitor of several related mammalian enzymes. The gene was cloned and overexpressed in Escherichia coli, and the recombinant protein was purified. While the enzyme could not phosphorylate thymidine, it could phosphorylate 2'-deoxyadenosine, 2'-deoxyguanosine, 2'-deoxycytidine, and 2'-deoxyuridine. The enzyme has a substrate range almost as broad as the insect deoxynucleoside kinase (EC 2.7.1.145) [PMID 18776467]. In a subsequent study the recombinant enzyme was characterized for its kinetic parameters. It was shown that the Km for 2'-deoxyuridine was much higher (561 μM) than for the other three substrates (Kms in the range 14-26 μM) [PMID 22897443].
   follows step 1
6. ATP + dCMP => ADP + dCDP (EC 2.7.4.25, 2.7.4.14, 2.7.4.13)
   enzyme: dCMP kinase, encoded by AT5G26667; evidence: PMID 9576794, 9784243. Note: The cDNA encoding a UMP/CMP kinase catalyzing the phosphorylation of uridine-5'-monophosphate (UMP) to form uridine-5'-diphosphate (UDP) was isolated from Arabidopsis thaliana. The enzyme expressed a comparable activity towards cytidine-5'-monophosphate (CMP) to form the corresponding diphosphate (CDP) and was therefore named UMP/CMP kinase. The data obtained fit a random Bi-Bi reaction mechanism. The molecular function was confirmed twofold, first by functional complementation of a UMP/CMP kinase deficient yeast mutant and second by characterization of the recombinant protein expressed in and purified from E. coli [PMID 9576794]. Site-directed mutagenesis demonstrated the importance of the characteristic glycine-rich sequence GGPG(S/A)GK for ATP binding and enzyme catalysis [PMID 9784243].
   enzyme: cytidylate kinase, encoded by AT5G26667; evidence: PMID 9576794, 9784243. Note: The cDNA encoding a UMP/CMP kinase catalyzing the phosphorylation of uridine-5'-monophosphate (UMP) to form uridine-5'-diphosphate (UDP) was isolated from Arabidopsis thaliana. The enzyme expressed a comparable activity towards cytidine-5'-monophosphate (CMP) to form the corresponding diphosphate (CDP) and was therefore named UMP/CMP kinase. The data obtained fit a random Bi-Bi reaction mechanism. The molecular function was confirmed twofold, first by functional complementation of a UMP/CMP kinase deficient yeast mutant and second by characterization of the recombinant protein expressed in and purified from E. coli [PMID 9576794]. Site-directed mutagenesis demonstrated the importance of the characteristic glycine-rich sequence GGPG(S/A)GK for ATP binding and enzyme catalysis [PMID 9784243].
   enzyme: (d)CMP kinase, encoded by AT3G60180, AT3G60961
7. ATP + dCDP => ADP + dCTP (EC 2.7.4.6)
   enzyme: dCDP kinase, encoded by AT4G09320.1
8. ATP + dTMP => ADP + dTDP (EC 2.7.4.12, 2.7.4.13, 2.7.4.9)
   enzyme: thymidylate kinase, encoded by AT5G59440; evidence: PMID 18036198. Note: The TMPK gene of Arabidopsis thaliana (initially named ZEU1) encodes a thymidylate kinase, an enzyme that synthesizes dTDP, the immediate precursor for the DNA building block dTTP. Disruption of the gene by a T-DNA insertion resulted in early seed abortion, at the zygote stage. Expression of the gene in the mutant was able to rescue the phenotype [PMID 18036198]. Transcription of the gene is activated during the G1/S-phase transition of the cell cycle. The single TMPK gene is capable of producing two proteins by alternative splicing; the longer isoform is targeted to the mitochondria, and the shorter to the cytosol [PMID 18036198]. Similar N-terminal extensions of the longer isoform are also found in TMPK ESTs of maize and of white spruce, indicating that alternative splicing of TMPK maybe common in plants.
9. ATP + dTDP => ADP + dTTP (EC 2.7.4.6)
   enzyme: dTDP kinase, encoded by AT4G09320.1

Genes (38): AT4G29610, AT4G29620, CDA1, AT4G29570, AT4G29600, AT4G29640, AT4G29580, AT4G29630, AT4G29650, TK1b, dNK, TK1a, THY-2, AT2G21550, THY-1, CYP71B36, CYP71B14, CYP71B34, CYP71B37, CYP71B12, CYP71B32, CYP71B26, CYP71B11, CYP71B9, CYP71B6, CYP71B35, CYP71B13, CYP71B10, PYR6, AT3G60180, AT3G60961, NDPK1, ZEU1, AT4G23900, AT1G17410, AT4G23895, NDPK3, NDPK2

Pathway name: superpathway of pyrimidine deoxyribonucleoside salvage

Identifier: PWY-7200
Pathway class: Pyrimidine Nucleotide Salvage
Sub-pathways: pyrimidine deoxyribonucleosides salvage; pyrimidine deoxyribonucleotide phosphorylation
Linked pathways: 2'-deoxycytidine -> transport; thymidine -> transport
